Equation: [(1->4)-alpha-D-glucosyl](n) + n ATP + n H2O = [(1->4)-6-phospho-alpha-D-glucosyl](n) + n AMP + n phosphate + 2n H(+)
Left side:
- [(1->4)-alpha-D-glucosyl](n): POLYMER:9584; formula H2O(C6H10O5)n, charge (0)(0)n; polymer of CHEBI:15444
- n x ATP [ATP(4−)]: CHEBI:30616; formula C10H12N5O13P3, charge -4; SMILES Nc1ncnc2c1ncn2[C@@H]1O[C@H](COP(=O)([O-])OP(=O)([O-])OP(=O)([O-])[O-])[C@@H](O)[C@H]1O
- n x H2O [water]: CHEBI:15377; formula H2O, charge 0; SMILES O
Right side:
- [(1->4)-6-phospho-alpha-D-glucosyl](n): POLYMER:12983; formula H2O(C6H9O8P)n, charge (0)(-2)n; polymer of CHEBI:134068
- n x AMP [adenosine 5'-monophosphate(2−)]: CHEBI:456215; formula C10H12N5O7P, charge -2; SMILES Nc1ncnc2c1ncn2[C@@H]1O[C@H](COP(=O)([O-])[O-])[C@@H](O)[C@H]1O
- n x phosphate [hydrogenphosphate]: CHEBI:43474; formula HO4P, charge -2; SMILES O=P([O-])([O-])O
- 2n x H(+) [hydron]: CHEBI:15378; formula H, charge 1; SMILES [H+]
Status: approved, chemically balanced.

Enzymes curated in Swiss-Prot (4 proteins, 3 organisms):
- Arabidopsis thaliana (Mouse-ear cress): GWD1 (Q9SAC6; physiological direction left-to-right; experimental; PMID:11487701); GWD2 (Q9STV0)
- Solanum tuberosum (Potato): R1 (Q9AWA5; experimental; PMID:12011472)
- Citrus reticulata (Tangerine): R1 (Q8LPT9)

Literature: PMID:16914145, PMID:12011472, PMID:15618411, PMID:15686522

Enzyme classification: EC 2.7.9.4, alpha-glucan, water dikinase
Gene Ontology function: GO:0050521 alpha-glucan, water dikinase activity
Cross-references: MetaCyc 2.7.9.4-RXN
Rhea entry RHEA:11668.
